Caption: Cellular metabolic pathway of retinoids and the hypothetical action of pesticides on the step mediated by CYP26A1. Lecithin:retinol acyltransferase (LRAT), retinyl ester hydrolase (REH), retinol dehydrogenase (ROLDH), retinal reductase (RALR), and retinaldehyde dehydrogenase (RALDH).
Paper: Pesticides Inhibit Retinoic Acid Catabolism in PLHC-1 and ZFL Fish Hepatic Cell Lines. Charbel Hanna, et al. Chem Res Toxicol. 2022 Jun 20;35(6):1045-1058. PMC9214766, F1
Pathway figure: Pesticides Inhibit Retinoic Acid Catabolism in PLHC-1 and ZFL Fish Hepatic Cell Lines
